ABCG2 inhibitor
KEGG drug group DG02862

Class:
* Transporter inhibitor

Members:
* Fostamatinib
* D09347  Fostamatinib (USAN)
* D09348  Fostamatinib disodium (USAN); Fostamatinib sodium hydrate (JAN)  <JP/US>
* D10593  Roxadustat (JAN/USAN/INN)  <JP>
* Ensitrelvir
* D12619  Ensitrelvir (USAN/INN)
* D12353  Ensitrelvir fumarate (USAN); Ensitrelvir fumaric acid (JAN)  <JP>
* Simeprevir
* D10081  Simeprevir (JAN/USAN)
* D10469  Simeprevir sodium (JAN)
* D10625  Elbasvir (JAN/USAN/INN)
* Grazoprevir
* D11565  Grazoprevir (USAN/INN)
* D10639  Grazoprevir (USAN); Grazoprevir hydrate (JAN)
* D10582  Dasabuvir, ombitasvir, paritaprevir and ritonavir
* D10745  Ombitasvir, paritaprevir and ritonavir
* D10827  Sofosbuvir and velpatasvir  <JP/US>
* D11014  Glecaprevir and pibrentasvir  <JP/US>
* D10882  Daclatasvir, asunaprevir and beclabuvir
* D10832  Darunavir and cobicistat  <JP/US>
* D10753  Atazanavir and cobicistat  <US>
* D11382  Darunavir, cobicistat, emtricitabine and tenofovir alafenamide  <JP/US>
* D10801  Letermovir (JAN/USAN/INN)  <JP/US>
* D10766  Osimertinib mesylate (USAN); Osimertinib mesilate (JAN)  <JP/US>
* D12050  Pirtobrutinib (JAN/USAN)  <JP/US>
* D12049  Camizestrant (JAN/USAN)
* Belumosudil
* D11815  Belumosudil (USAN)
* D11816  Belumosudil mesylate (USAN); Belumosudil mesilate (JAN)  <JP/US>
* Temsavir
* D10734  Temsavir (USAN/INN)
* D10707  Fostemsavir (USAN)
* D10708  Fostemsavir tromethamine (USAN)  <US>
